PUR regulon
Shewanella sediminis HAW-EB3, RegPrecise 3

Biological process: Purine metabolism
Regulator family: [Other]
Regulog: PUR - Shewanellaceae
Regulator type: Transcription factor
Size: 8 genes in 4 operons
Method: comparative genomics reconstruction; positions are relative to the first gene's start codon

Regulated operons:
Operon guaB-guaA
  Site: TATAATCCCGCCGCAATATT at -58 (score 4.5)
  guaB (Ssed_3124): Inosine-5'-monophosphate dehydrogenase (EC 1.1.1.205)
  guaA (Ssed_3123): GMP synthase [glutamine-hydrolyzing] (EC 6.3.5.2)
Operon purM-purN
  Site: TAGAATAGCGCCGCATAAAA at -62 (score 5.4)
  purM (Ssed_1845): Phosphoribosylformylglycinamidine cyclo-ligase (EC 6.3.3.1)
  purN (Ssed_1844): Phosphoribosylglycinamide formyltransferase (EC 2.1.2.2)
Operon gcvT-gcvH-gcvP
  Site: TATAATTTCGCCGCATTTTG at -144 (score 5.3)
  gcvT (Ssed_3675): Aminomethyltransferase (glycine cleavage system T protein) (EC 2.1.2.10)
  gcvH (Ssed_3674): Glycine cleavage system H protein
  gcvP (Ssed_3673): Glycine dehydrogenase [decarboxylating] (glycine cleavage system P protein) (EC 1.4.4.2)
Operon tsx
  Site: TAAAATGCGGCACGATAAAA at -77 (score 4.7)
  tsx (Ssed_3379): nucleoside-specific channel-forming protein, Tsx
